SLC22A6 (solute carrier family 22 (organic anion transporter), member 6)
Signalling relations curated in SPIKE. Organism: Homo sapiens.

- Upstream: HNF1B regulates (effect not stated) SLC22A6 by transcription regulation [Saji 2008, PMID 18029548]
- Interacts with: APPBP2 (IP) [PMID 16189514]